Relations of Homo sapiens ADGRG5 in Comparative Toxicogenomics Database, through Pathway Commons
Gene-to-gene relations here were derived automatically, often by joining two papers through a shared chemical. They need not mean that one gene acts on the other.

ADGRG5 has its state changed by CXCL8 [PMID 25435355, 28238931]; HSPA1A [PMID 25435355, 31730894].
ADGRG5 is affected by aflatoxin B1 [PMID 30157460]; all-trans-retinoic acid [PMID 33167477]; benzo[a]pyrene [PMID 25435355, 27901495]; hydrogen peroxide [PMID 18951874]; methylmercury chloride [PMID 19465457, 28001369]; valproic acid [PMID 23527032, 25979313].